Text mining of the figure suggests these Homo sapiens genes: BAX, PTEN, PDCD4, MTOR, BRD4, MAPK10, FGF2, TRAF6, HDAC5

Caption: The mechanism by which mesenchymal stem cells-derived exosomes (MSCs-Exos) regulates apoptosis and autophagy. Bone marrow stem cell (BMSC)-Exos can inhibit apoptosis by regulating the Wnt/β-catenin signaling pathway. human umbilical cord (HUC)-MSCs-Exos can regulate the Wnt/β-catenin signaling pathway and the Bcl-2/Bax axis to inhibit apoptosis. MSCs-Exos with miR-19b and miR-181c can inhibit apoptosis via the Phosphatase and Tensin homolog (PTEN) signaling pathways. MSCs-Exos with miR-21 can inhibit apoptosis via the PTEN and PDCD4 signaling pathways. MSCs-Exos with miR-21-5p and miR-29b-3p can inhibit apoptosis by regulating the FasL signaling pathway and activating the Akt/mTOR signaling pathway. MSCs-Exos with miR-381 can inhibit apoptosis via BRD4/WNT5A signaling pathways. MSCs-Exos with miR-499-5p inhibits the JNK3/MAPK10 and JNK3/c-jun signaling pathways to inhibit apoptosis. MSCs-Exos with miR-9-5p and miR-511-3P could regulate the HDAC5/FGF2 and TRAF6/S1P signaling pathways to inhibit apoptosis. MSCs-Exos could regulate the autophagy-related proteins LC3IIB and Beclin-1 to promote autophagy
Paper: The Role of Exosomes from Mesenchymal Stem Cells in Spinal Cord Injury: A Systematic Review. Haoyu Wang, et al. Int J Stem Cells. 2024;17(3). PMC11361850, F5
Pathway figure: Mechanism by which mesenchymal stem cells-derived exosomes (MSCs-Exos) regulates apoptosis and autophagy
